Hypothetic model of Abcc6 function in cholesterol homeostasis of mice
Genetic deletion of Abcc6 disturbs cholesterol homeostasis in mice. Bettina Ibold, et al. Sci Rep. 2021;11:2137. PMC7822913, F7

Hypothetic model of Abcc6 function in cholesterol homeostasis of mice. This model summarizes the results obtained in this study and illustrates the possible effects of an Abcc6 loss of function in maintaining cholesterol homeostasis in mice. We further demonstrated a disturbed reverse cholesterol transport by reduction of important apolipoproteins for HDL functionality in serum of Abcc6−/− mice (ApoA-I and ApoA-II). We found elevated cholesterol precursors in serum of Abcc6 knockout mice (zymosterol, desmosterol, 7-dehydrocholesterol) as hint for an increased overall cholesterol synthesis. In a former study, we showed that Abcg5/Abcg8 expression in the liver of Abcc6−/− mice was induced, suggesting an increased sterol excretion by the liver. In summary, we propose that Abcc6-deficiency in mice might be accompanied by a reduced absorption of cholesterol and thereby phytosterols in the intestine. Green arrows indicate increased target expression, increased protein/metabolite concentration or activation of a pathway, red arrows indicate the repression of target expression or protein/metabolite concentration or inactivation of a pathway. See text for further details. CM chylomicron, Lpl lipoprotein lipase, Pcsk9 proprotein convertase subtilisin/kexin type 9, Ldlr LDL receptor, IDL intermediate density lipoprotein, Abc ABC-transporter, Fdps farnesyl pyrophosphate synthase, Fdft1 farnesyl diphosphate farnesyl transferase 1, Ggps1 geranylgeranyl pyrophosphate synthase 1, Lss lanosterol synthase, IPP/DPP isopentenyl pyrophosphate/dimethyallyl pyrophosphate, GPP geranyl pyrophosphate, GGPP geranylgeranyl pyrophosphate, FPP farnesyl pyrophosphate, 7-dehydroch 7-dehydrocholesterol.

Possible Homo sapiens genes, matched automatically to the figure's text: LPL, PCSK9, APOE, KLHL27, FDPS, LSS, LCAT, ABCB4, ABCB11
